Relations of Homo sapiens STARD4 in Comparative Toxicogenomics Database, through Pathway Commons
Gene-to-gene relations here were derived automatically, often by joining two papers through a shared chemical. They need not mean that one gene acts on the other.

STARD4 has its expression controlled by EGF [PMID 24758408].
STARD4 is affected by 17beta-estradiol [PMID 24758408]; 5-aza-2'-deoxycytidine [PMID 21095227]; Arsenic [PMID 25304211]; Arsenic Trioxide [PMID 15894607, 29266867]; CGP 52608 [PMID 28238834]; Dasatinib [PMID 29266867]; Lactic Acid [PMID 30851411]; N(alpha)-methyl-L-tryptophan [PMID 31054353]; Resveratrol [PMID 23557933, 25888808]; S-(1,2-dichlorovinyl)-L-cysteine [PMID 35811015]; Yessotoxin [PMID 30679557]; acrylamide [PMID 32763439]; aflatoxin B1 [PMID 27153756]; all-trans-retinoic acid [PMID 33167477]; aristolochic acid A [PMID 33212167]; azaspiracid [PMID 28939011]; benzo[a]pyrene [PMID 27901495]; benzo[a]pyrene diol epoxide I [PMID 26238291]; calcitriol [PMID 21592394]; cisplatin [PMID 27392435]; copper(II) chloride [PMID 34921933]; copper(II) sulfate [PMID 19549813]; dinophysistoxin 1 [PMID 28939011]; disodium selenite [PMID 18175754]; doxorubicin [PMID 29803840].
STARD4 is affected by fluoxetine [PMID 37386098]; lipopolysaccharide [PMID 35811015]; methylarsonous acid [PMID 23487506]; methylmercury chloride [PMID 20864626, 23179753, 27188386]; nickel atom [PMID 25583101]; okadaic acid [PMID 28939011]; perfluorononanoic acid [PMID 32588087]; propanal [PMID 26079696]; sodium arsenite [PMID 34032870]; testosterone [PMID 21592394]; torkinib [PMID 30679557]; trichostatin A [PMID 28542535]; valproic acid [PMID 27188386, 29154799].
STARD4 is in a complex with RORA.